Pathway figure: The role of WDR81 in reovirus and TNF-induced apoptosis
Paper: WDR81 represses IKK-mediated expression of pro-survival genes to regulate apoptosis. Sannoong Hu, et al. mBio. 2025 Nov;16(11). PMC12607758, F7
Text mining of the figure suggests these Homo sapiens genes: WDR81, TNF, BCL2

Caption: Proposed model for the role of WDR81 in reovirus and TNF-induced apoptosis. Infection with reovirus ISVPs induces apoptosis through the activation of caspase-8, caspase-9, and caspase-3/7. TNF treatment upregulates pro-survival gene expression through the IKK-NFκB pathway, which inhibits its ability to trigger apoptosis. Treatment of cells with TNF + CHX (which inhibits translation of pro-survival genes) allows TNF to activate apoptosis. Our model proposes that WDR81 suppresses basal IKK-NFκB-mediated pro-survival genes. In its absence (ΔWDR81 MEFs), IKK-NFκB-mediated pro-survival genes are basally upregulated, thus preventing reovirus ISVPs, TNF + CHX, or Bcl2 inhibitor from activating apoptosis
